Organism: Mus musculus
Source: CORUM 5.0

Subunits:
- Nr3c1
- Ube3a

Complex: Nr3c1-Ube3a complex